Reaction: N,N-dihydroxy-L-phenylalanine (MNXM2695) + an oxidized flavin (MNXM729100) + H2O (WATER) = N-hydroxy-L-phenylalanine (MNXM2702) + a reduced flavin (MNXM728238) + O2 (MNXM735438)
Not balanced or not checked.
Compounds:
- N,N-dihydroxy-L-phenylalanine (MNXM2695; chebi:58727), C9H10NO4, charge -1, SMILES O=C([O-])[C@H](CC1=CC=CC=C1)N(O)O
- an oxidized flavin (MNXM729100; chebi:60531), C12H8N4O2*, charge -1, SMILES [*]N1C2=CC(C)=C(C)C=C2N=C2C(=O)[N-]C(=O)N=C21
- H2O (WATER; mnx:WATER), H2O, charge 0, SMILES [H]O[H]
- N-hydroxy-L-phenylalanine (MNXM2702; chebi:58726), C9H10NO3, charge -1, SMILES O=C([O-])[C@H](CC1=CC=CC=C1)NO
- a reduced flavin (MNXM728238; chebi:62787), C12H11N4O2*, charge 0, SMILES [*]N1C2=CC(C)=C(C)C=C2NC2=C1NC(=O)NC2=O
- O2 (MNXM735438; chebi:15379), O2, charge 0, SMILES O=O

The same reaction in each source database:
- MetaCyc: N-hydroxy-L-phenylalanine + dioxygen + a reduced [NADPH-hemoprotein reductase] => N,N-dihydroxy-L-phenylalanine + an oxidized [NADPH-hemoprotein reductase] + H2O

Names: N-hydroxy-L-phenylalanine N-monooxygenase; CYP79A2; L-phenylalanine,NADPH:oxygen oxidoreductase (N-hydroxylating); phenylalanine N-hydroxylase

Source identifiers: MetaCyc RXN-12067
MetaNetX MNXR117329
